MNXR159740: Nicotinate Transport by Smct1

Reaction: nicotinate (MNXM274) [side 1] + Na(+) (MNXM27) [side 1] = nicotinate (MNXM274) [side 2] + Na(+) (MNXM27) [side 2]
Mass and charge balanced. Transport between compartments.

The same reaction in each source database:
- BiGG NACSMCTte (Nicotinate Transport by Smct1): Sodium [cytosol] + Nicotinate [cytosol] = Sodium [extracellular] + Nicotinate [extracellular]
- Rhea 75795: nicotinate(out) + Na(+)(out) = nicotinate(in) + Na(+)(in)
- VMH NACSMCTte: Sodium [extracellular] + Nicotinate [extracellular] => Sodium [cytosol] + Nicotinate [cytosol]
